Set: YOUICHI_6T_HIGH-ACCUMULATION-PIGMENT_UP
Species: Arabidopsis thaliana
Database: PlantGSEA
Description: Increased expression levels  in 6 transformants with high accumulation of pigments (Table S1 PubmedID:18980645)

Ectopic gene expression, or the gain-of-function approach, has the advantage that once the function of a gene is known the gene can be transferred to many different plants by transformation. We previously reported a method, called FOX hunting, that involves ectopic expression of Arabidopsis full-length cDNAs in Arabidopsis to systematically generate gain-of-function mutants. This technology is most beneficial for generating a heterologous gene resource for analysis of useful plant gene functions. As an initial model we generated more than 23?000 independent Arabidopsis transgenic lines that expressed rice fl-cDNAs (Rice FOX Arabidopsis lines). The short generation time and rapid and efficient transformation frequency of Arabidopsis enabled the functions of the rice genes to be analyzed rapidly. We screened rice FOX Arabidopsis lines for alterations in morphology, photosynthesis, element accumulation, pigment accumulation, hormone profiles, secondary metabolites, pathogen resistance, salt tolerance, UV signaling, high light tolerance, and heat stress tolerance. Some of the mutant phenotypes displayed by rice FOX Arabidopsis lines resulted from the expression of rice genes that had no homologs in Arabidopsis. This result demonstrated that rice fl-cDNAs could be used to introduce new gene functions in Arabidopsis. Furthermore, these findings showed that rice gene function could be analyzed by employing Arabidopsis as a heterologous host. This technology provides a framework for the analysis of plant gene function in a heterologous host and of plant improvement by using heterologous gene resources
Authors: Liming Lai and Xijin Ge
Collection: Literature

Genes (14):
AT4G22870 AT1G67360 AT5G06980 AT1G80130 AT5G43150 UF3GT AT3G12320 GSTF12 GBSS1 CCA1 TT4 DFR UGT78D2 BCAT-2
